Organism: Escherichia coli K-12 MG1655
Source: sRNATarBase 3

Repressed targets (2):
- hokC, small toxic polypeptide HokC: mRNA target
- mokC, regulatory protein MokC: mRNA target

Small RNA: sokC
Regulator gene: ncRNA
